Pathway figure: Tumor-derived exosomes are secreted via a constitutive/inducible pathway that can be activated by a p53-mediated response
Paper: Exosomes as divine messengers: are they the Hermes of modern molecular oncology?. C Braicu, et al. Cell Death Differ. 2015 Jan;22(1):34-45. PMC4262777, F4
Candidate Homo sapiens genes, from OCR of the figure and alias matching: FAS, TP53, RAB27B

Caption: Tumor-derived exosomes are secreted via a constitutive/inducible pathway that can be activated by a p53-mediated response. Through this pathway (and possibly additional ones that remain unknown), exosomes can transport microRNAs into the vascular system and regulate important cellular processes such as immunosurveillance, apoptosis and angiogenesis. For example: (a) TP53 can induce the activity of TSAP6 proteins, thereby modulating key functions associated with tumor-derived exosome trafficking. Exosomes are generated by reverse budding of the membrane of multivesicular bodies (MVBs) that fuse with the plasma membrane, causing the release of these particles outside the cell. (b) From this moment on, exosomes enter the vascular or lymphatic system and circulate freely until they bind to their specific target. (c) The release from the cell is possible after the membrane is stimulated by calcium ionophores or phorbol esters. Inositol 3-kinase inhibitors can inhibit this process
